EC 3.2.1.37: xylan 1,4-beta-xylosidase (BRENDA) (part 10 of 11)
Reaction: Hydrolysis of (1->4)-beta-D-xylans, to remove successive D-xylose residues from the non-reducing termini

Protein in uncultured bacterium: from rumen of Bos grunniens [Zhou 2012a]
Substrates and products in uncultured bacterium: 4-nitrophenyl beta-D-xylopyranoside + H2O -> 4-nitrophenol + beta-D-xylopyranose (highest activity) [Zhou 2012a]
KM in uncultured bacterium: 3.43 mM for 4-nitrophenyl beta-D-xylopyranoside (in 50 mM phosphate/citrate buffer pH 7.0, at 40°C) [Zhou 2012a]
kcat in uncultured bacterium: 76 s-1 for 4-nitrophenyl beta-D-xylopyranoside (in 50 mM phosphate/citrate buffer pH 7.0, at 40°C) [Zhou 2012a]
kcat/KM in uncultured bacterium: 8.1 mM-1 s-1 for 4-nitrophenyl beta-D-xylopyranoside (in 50 mM phosphate/citrate buffer pH 7.0, at 40°C) [Zhou 2012a]
Subunits in uncultured bacterium: x * 42000, SDS-PAGE [Zhou 2012a]
Molecular weight in uncultured bacterium: 42000 Da (x * 42000, SDS-PAGE) [Zhou 2012a]
pH optimum in uncultured bacterium: 6.5-7.5 [Zhou 2012a]
Cloning in uncultured bacterium: expressed in Escherichia coli BL21(DE3) cells [Zhou 2012a]
Purification in uncultured bacterium: Ni-NTA resin column chromatography [Zhou 2012a]
Names used in uncultured bacterium: alpha-L-arabinofuranosidase [Zhou 2012a]; beta-D-xylosidase/alpha-L-arabinofuranosidase [Zhou 2012a]; RuXyn1 [Zhou 2012a]

Protein in Aspergillus niger ASKU28: A0A023J5W7 [Choengpanya 2015a, Choengpanya 2015b]
Substrates and products in Aspergillus niger ASKU28: 4-nitrophenyl alpha-L-arabinofuranoside + H2O -> 4-nitrophenol + alpha-L-arabinofuranose [Choengpanya 2015a]; 4-nitrophenyl beta-D-glucopyranoside + H2O -> 4-nitrophenol + beta-D-glucose [Choengpanya 2015a]; beechwood xylan + H2O -> ? [Choengpanya 2015a]; the enzyme displays an exo-type activity with retention of the beta-configuration, and a synergistic action with xylanase in hydrolysis of beechwood xylan [Choengpanya 2015a]; xylobiose + H2O -> 2 D-xylose [Choengpanya 2015a]; 4-nitrophenyl beta-D-glucoside + H2O -> 4-nitrophenol + D-glucose (0.7% activity compared to 4-nitrophenyl beta-D-xyloside) [Choengpanya 2015b]; 4-nitrophenyl beta-D-xyloside + H2O -> 4-nitrophenol + D-xylose (100% activity) [Choengpanya 2015b]; beechwood xylan + H2O -> xylobiose + ? [Choengpanya 2015b]; xylobiose + H2O -> 2 D-xylose (0.4% activity compared to 4-nitrophenyl beta-D-xyloside) [Choengpanya 2015b]; xylotetraose + H2O -> xylotriose + beta-D-xylose [Choengpanya 2015b]

Protein in Cellulomonas uda: studied in [Rapp 1986]
Substrates and products in Cellulomonas uda: p-nitrophenyl beta-D-xyloside + H2O -> p-nitrophenol + beta-D-xylose [Rapp 1986]
Inhibitors (-) in Cellulomonas uda: beta-D-xylose (competitive inhibition) [Rapp 1986]; p-hydroxymercuribenzoate (26% inhibition at 1 mM) [Rapp 1986]; p-mercurithiosalicylate (80% inhibition at 1 mM) [Rapp 1986]
Localisation in Cellulomonas uda: cell associated [Rapp 1986]
Source tissue in Cellulomonas uda: cell culture (enzyme production induced in xylan or xylose media) [Rapp 1986]
pH optimum in Cellulomonas uda: 5.4-6.1 [Rapp 1986]
Temperature optimum in Cellulomonas uda: 43-45 °C [Rapp 1986]
Thermal stability in Cellulomonas uda: 50 °C (half-life of 6 min) [Rapp 1986]

Protein in Bifidobacterium breve K-110: B1P195 [Shin 2003, Hyun 2012]
Natural substrates and products in Bifidobacterium breve K-110: ginsenoside Ra1 + H2O -> ginsenoside Rb2 + D-xylose [Hyun 2012]
Substrates and products in Bifidobacterium breve K-110: 4-nitrophenyl beta-D-xylopyranoside + H2O -> 4-nitrophenol + beta-D-xylopyranose (100% activity) [Shin 2003]; ginsenoside Ra1 + H2O -> ginsenoside Rb2 + D-xylose (5.2% activity compared to 4-nitrophenyl beta-D-xylopyranoside) [Shin 2003]; ginsenoside Ra2 + H2O -> ginsenoside Rc + D-xylose (4.2% activity compared to 4-nitrophenyl beta-D-xylopyranoside) [Shin 2003]; the enzyme does not act on 4-nitrophenyl alpha-L-arabinofuranoside, 4-nitrophenyl beta-D-galactopyranoside, 4-nitrophenyl beta-D-fucopyranoside, 4-nitrophenyl alpha-D-glucopyranoside, 4-nitrophenyl beta-D-glucopyranoside, maltose, cellobiose, ginsenoside Rb2, and ginsenoside Rc [Shin 2003]; xylan + H2O -> ? (0.4% activity compared to 4-nitrophenyl beta-D-xylopyranoside) [Shin 2003]; 4-nitrophenyl beta-D-xylopyranoside + H2O -> 4-nitrophenol + beta-D-xylopyranose [Hyun 2012]; kakkalide + H2O -> kakkalidone + D-xylose [Hyun 2012]; the enzyme does not act on 4-nitrophenyl alpha-L-arabinofuranoside, 4-nitrophenyl beta-D-glucopyranoside, or 4-nitrophenyl beta-D-fucopyranoside [Hyun 2012]

Protein in Phlebia radiata: growth on wheat bran [Rogalski 2001]
Substrates and products in Phlebia radiata: p-nitrophenyl-beta-D-xylopyranoside + H2O -> p-nitrophenol + beta-D-xylopyranose [Rogalski 2001]
KM in Phlebia radiata: 1.28 mM for p-nitrophenyl-beta-D-xylopyranoside (pH 5.0, 50°C) [Rogalski 2001]
Specific activity in Phlebia radiata: 4.76 µmol/min/mg (pH 5.0, 50°C) [Rogalski 2001]
Localisation in Phlebia radiata: extracellular [Rogalski 2001]
Molecular weight in Phlebia radiata: 27000 Da (gel filtration) [Rogalski 2001]
pH optimum in Phlebia radiata: 5 [Rogalski 2001]
Temperature optimum in Phlebia radiata: 50 °C [Rogalski 2001]
pI in Phlebia radiata: 6 (isoelectric focusing) [Rogalski 2001]

Protein in Aspergillus carbonarius: studied in [Kiss 2002]
Reaction and mechanism in Aspergillus carbonarius: (Xylbeta(1-4))x + H2O = beta-D-xylopyranose + (Xylbeta(1-4))x-1 (mechanism) [Kiss 2002]
Inhibitors (-) in Aspergillus carbonarius: 1-ethyl-3-(3-dimethylaminopropyl)carbodiimide [Kiss 2002]; beta-D-xylopyranosyl azide (competitive, protects against inactivation by N-bromoacetyl-beta-D-xylopyranosylamine) [Kiss 2002]; N-bromoacetyl-beta-D-xylopyranosylamine (irreversible inactivation) [Kiss 2002]; N-ethyl-5-phenylisoxazolium-3'-sulfonate (i.e. Woodwards reagent) [Kiss 2002]
Ki in Aspergillus carbonarius: 23.3 mM for 1-ethyl-3-(3-dimethylaminopropyl)carbodiimide (pH 4.0, 50°C) [Kiss 2002]; 42 mM for N-bromoacetyl-beta-D-xylopyranosylamine (pH 4.0, 50°C) [Kiss 2002]; 677 mM for N-ethyl-5-phenylisoxazolium-3'-sulfonate (pH 4.0, 50°C) [Kiss 2002]

Protein in Aspergillus sp.: studied in [Eneyskaya 2003]
Substrates and products in Aspergillus sp.: p-nitrophenyl beta-D-xylopyranoside + beta-D-xylopyranoside <=> p-nitrophenyl beta-(1-4)-D-xylooligosaccharide + H2O (product: 2-7 xylopyranose molecules per oligosaccharide) [Eneyskaya 2003]
Localisation in Aspergillus sp.: soluble [Eneyskaya 2003]
Subunits in Aspergillus sp.: dimer (2 * 125000, SDS-PAGE) [Eneyskaya 2003]
Molecular weight in Aspergillus sp.: 125000 Da (2 * 125000, SDS-PAGE) [Eneyskaya 2003]; 250000 Da (gel filtration) [Eneyskaya 2003]
pH optimum in Aspergillus sp.: 4.5 (hydrolytic activity) [Eneyskaya 2003]; 6-7 (transglycosylation activity) [Eneyskaya 2003]
Storage in Aspergillus sp.: 4°C, freeze dried, stable for 1 year [Eneyskaya 2003]

Protein in Paecilomyces sp. 'thermophila': F1APW0 [Yang 2018]
Substrates and products in Paecilomyces sp. 'thermophila': 4-nitrophenyl beta-D-xylopyranoside + H2O -> 4-nitrophenol + beta-D-xylopyranose [Yang 2018]
Localisation in Paecilomyces sp. 'thermophila': cytosol [Yang 2018]; periplasm [Yang 2018]
Subunits in Paecilomyces sp. 'thermophila': x * 39423, His6-tagged enzyme, Q-TOF mass spectrometry [Yang 2018]
Cloning in Paecilomyces sp. 'thermophila': expressed in Escherichia coli BL21(DE3) cells [Yang 2018]
Names used in Paecilomyces sp. 'thermophila': beta-1,4-xylosidase [Yang 2018]; X12345 [Yang 2018]; xyl43 [Yang 2018]

Protein in Phlebotomus papatasi: desert and oasis flies studied, male and female, Neot Hakikar (oasis), Jordan Valley spring (wet), Kfar Adumim starved (arid), Jordan Valley autumn (arid) [Jacobson 2007]
Substrates and products in Phlebotomus papatasi: 4-nitrophenyl beta-D-xylopyranoside + H2O -> 4-nitrophenol + beta-D-xylopyranose (low activity levels, measured in whole fly homogenates, substrate concentration of 60 mM in acetate phosphate buffer) [Jacobson 2007]
Specific activity in Phlebotomus papatasi: assay described, enzyme activity measured in homogenates of 10 to 15 male and female flies before and after sucrose meals, monitoring by spectroscopy, values of relative activity shown [Jacobson 2007]
Source tissue in Phlebotomus papatasi: whole body (whole fly homogenates) [Jacobson 2007]
pH optimum in Phlebotomus papatasi: 5.7 (assay at, pH-optimum estimated for) [Jacobson 2007]
Application in Phlebotomus papatasi: analysis (comparison of glycolytic and chitinolytic enzyme activities between desert and oasis flies of Phlebotomus papatasi to evaluate potential differences in susceptibility to infection with Leishmania major) [Jacobson 2007]
Names used in Phlebotomus papatasi: beta-xylosidase [Jacobson 2007]; Xylan 1,4-beta-xylosidase [Jacobson 2007]

Protein in Aspergillus brasiliensis: studied in [Pedersen 2007]
Substrates and products in Aspergillus brasiliensis: wheat arabinoxylan + H2O -> D-xylose + ? [Pedersen 2007]
Specific activity in Aspergillus brasiliensis: 11.08 µmol/min/mg (pH 5.0, 40°C) [Pedersen 2007]; 25.67 µmol/min/mg (pH 5.0, 75°C) [Pedersen 2007]
pH optimum in Aspergillus brasiliensis: 5 [Pedersen 2007]
Temperature optimum in Aspergillus brasiliensis: 75 °C [Pedersen 2007]
Thermal stability in Aspergillus brasiliensis: 60 °C (1 h, 62% residual activity) [Pedersen 2007]; 75 °C (1 h, 38% residual activity) [Pedersen 2007]

Protein in Caldicellulosiruptor saccharolyticus: studied in [Patchett 1989]; xynB (P23552) [Vanfossen 2008]
Substrates and products in Caldicellulosiruptor saccharolyticus: p-nitrophenyl beta-D-xylopyranoside + H2O -> p-nitrophenol + beta-D-xylopyranose [Patchett 1989]
Specific activity in Caldicellulosiruptor saccharolyticus: 0.72 µmol/min/mg (activity after heat treatment) [Patchett 1989]
Molecular weight in Caldicellulosiruptor saccharolyticus: 65400 Da [Vanfossen 2008]
Cloning in Caldicellulosiruptor saccharolyticus: expression in Escherichia coli [Patchett 1989]
Names used in Caldicellulosiruptor saccharolyticus: XynB [Vanfossen 2008]

Protein in Geobacillus stearothermophilus T-6: xynB (Q9ZFM2) (T-6) [Czjzek 2004a]; T-6 [Bravman 2001]; xynB2 (Q09LZ0) [Ben-David 2007]
Substrates and products in Geobacillus stearothermophilus T-6: 2,5-dinitrophenyl-beta-D-xylopyranoside + H2O -> 2,5-dinitrophenol + D-xylopyranose [Bravman 2001]; 2-nitrophenyl beta-D-xylopyranoside + H2O -> 2-nitrophenol + beta-D-xylopyranose [Bravman 2001]; 3,4-dinitrophenyl beta-D-xylopyranoside + H2O -> 3,4-dinitrophenol + beta-D-xylopyranose [Bravman 2001]; 4-nitrophenyl beta-D-xylopyranoside + H2O -> 4-nitrophenol + beta-D-xylopyranose [Bravman 2001]

Protein in Halorhabdus utahensis: studied in [Waino 2003]
Metals and ions in Halorhabdus utahensis: active within 0-30% of NaCl with culture broth [Waino 2003]; NaCl (with 5% NaCl, increase in activity by 100%) [Waino 2003]
Localisation in Halorhabdus utahensis: cell wall [Waino 2003]; membrane [Waino 2003]
pH optimum in Halorhabdus utahensis: 7.6 [Waino 2003]
Temperature optimum in Halorhabdus utahensis: 65 °C [Waino 2003]

Protein in Secale cereale: studied in [Rasmussen 2001]
Metals and ions in Secale cereale: no effect by NaCl from 0.5-3.0% [Rasmussen 2001]
Source tissue in Secale cereale: caryopsis (ungerminated) [Rasmussen 2001]
pH optimum in Secale cereale: 4.5 [Rasmussen 2001]
Temperature optimum in Secale cereale: 70 °C [Rasmussen 2001]
Thermal stability in Secale cereale: 40 °C (pH 4.5, 80 min, stable, unstable above) [Rasmussen 2001]
Storage in Secale cereale: 22°C, pH 4.5, stable for at least 24 h [Rasmussen 2001]

Protein in Trichoderma sp.: studied in [Kim 2004]
Inhibitors (-) in Trichoderma sp.: inhibition by various metal ions, no inhibition by D-xylose [Kim 2004]
Molecular weight in Trichoderma sp.: 80000 Da (gel filtration) [Kim 2004]
pH optimum in Trichoderma sp.: 5 [Kim 2004]
Temperature optimum in Trichoderma sp.: 55 °C [Kim 2004]
Purification in Trichoderma sp.: native enzyme 53fold by ion exchange chromatography and gel filtration to homogeneity [Kim 2004]
Names used in Trichoderma sp.: beta-xylosidase [Kim 2004]

Protein in Saccharolobus solfataricus P2: SSO3032 (Q97UI4) [Morana 2006]
Substrates and products in Saccharolobus solfataricus P2: 2-nitrophenyl beta-D-glucopyranoside + H2O -> 2-nitrophenol + beta-D-glucose (1.7% of the activity with 4-nitrophenyl-alpha-L-arabinofuranoside) [Morana 2007]; 2-nitrophenyl beta-D-xylopyranoside + H2O -> 2-nitrophenol + D-xylose (3% of the activity with 4-nitrophenyl-alpha-L-arabinofuranoside) [Morana 2007]; 4-nitrophenyl alpha-L-arabinofuranoside + H2O -> 4-nitrophenol + alpha-L-arabinofuranose [Morana 2007]; 4-nitrophenyl beta-D-glucopyranoside + H2O -> 4-nitrophenol + beta-D-glucose (9% of the activity with 4-nitrophenyl-alpha-L-arabinofuranoside) [Morana 2007]; 4-nitrophenyl beta-D-xylopyranoside + H2O -> 4-nitrophenol + beta-D-xylose (14% of the activity with 4-nitrophenyl-alpha-L-arabinofuranoside) [Morana 2007]; 4-nitrophenyl beta-D-xylopyranoside + H2O -> 4-nitrophenol + beta-D-xylose [Morana 2006]

Protein in Naganishia albida: two different forms [Notario 1976]
Substrates and products in Naganishia albida: p-nitrophenyl beta-D-xylopyranoside + H2O -> p-nitrophenol + beta-D-xylopyranose [Notario 1976]
Localisation in Naganishia albida: cell associated [Notario 1976]; extracellular [Notario 1976]; intracellular [Notario 1976]
Source tissue in Naganishia albida: cell culture (induction of enzyme synthesis by xylose or xylan not required) [Notario 1976]

Protein in Fusarium proliferatum NRRL 26518: NRRL 26518 [Saha 2003]
Substrates and products in Fusarium proliferatum NRRL 26518: no substrate: xylan [Saha 2003]; p-nitrophenyl-beta-D-xylopyranoside + H2O -> p-nitrophenol + beta-D-xylopyranose [Saha 2003]; xylobiose + H2O -> ? (and higher xylooligosaccharides) [Saha 2003]; xylobiose + H2O -> 2 D-xylose [Saha 2003]; xylohexaose + H2O -> xylose + ? (compared to xylobiose, relative rate of xylose release is 74%) [Saha 2003]

Protein in Trichoderma koningii G-39: G-39 [Li 2000b]
Substrates and products in Trichoderma koningii G-39: 2,4-dinitrophenyl-beta-D-xylopyranoside + H2O -> 2,4-dinitrophenol + beta-D-xylopyranose [Li 2000b]; 2-nitrophenyl beta-D-xylopyranoside + H2O -> 2-nitrophenol + beta-D-xylopyranose [Li 2000b]; 3,4-dinitrophenyl beta-D-xylopyranoside + H2O -> 3,4-dinitrophenol + beta-D-xylopyranose [Li 2000b]; 4-chloro-2-nitrophenyl beta-D-xylopyranoside + H2O -> 4-chloro-2-nitrophenol + beta-D-xylopyranose [Li 2000b]; 4-nitrophenyl beta-D-xylopyranoside + H2O -> 4-nitrophenol + beta-D-xylopyranose [Li 2000b]

Protein in Geobacillus thermoleovorans IT-08: xyl (Q2I2N4) [Rohman 2007, Wagschal 2009, Rohman 2018]
Substrates and products in Geobacillus thermoleovorans IT-08: 4-methylumbelliferyl-alpha-L-arabinofuranoside + H2O -> 4-methylumbelliferol + alpha-L-arabinofuranose [Wagschal 2009]; 4-methylumbelliferyl-beta-D-xylopyranoside + H2O -> 4-methylumbelliferol + beta-D-xylose (substrate inhibition) [Wagschal 2009]; 4-nitrophenyl alpha-L-arabinofuranoside + H2O -> 4-nitrophenol + alpha-L-arabinofuranose (greater catalytic efficiency for hydrolysis of 4-nitrophenyl-alpha-L-arabinofuranoside than of 4-nitrophenyl-beta-D-xylopyranoside) [Wagschal 2009]; 4-nitrophenyl beta-D-xylopyranoside + H2O -> 4-nitrophenol + beta-D-xylopyranose (greater catalytic efficiency for hydrolysis of 4-nitrophenyl-alpha-L-arabinofuranoside than of 4-nitrophenyl-beta-D-xylopyranoside) [Wagschal 2009]; xylobiose + H2O -> 2 D-xylose [Wagschal 2009]

Protein in Aspergillus awamori X-100: studied in [Eneyskaya 2007]
Substrates and products in Aspergillus awamori X-100: 4-nitrophenyl alpha-L-arabinofuranoside + H2O -> 4-nitrophenol + alpha-L-arabinofuranose [Eneyskaya 2007]; 4-nitrophenyl beta-D-fucopyranoside + H2O -> 4-nitrophenol + beta-D-fucose [Eneyskaya 2007]; 4-nitrophenyl beta-D-glucopyranoside + H2O -> 4-nitrophenol + beta-D-glucose [Eneyskaya 2007]; 4-nitrophenyl beta-D-xylopyranoside + H2O -> 4-nitrophenol + beta-D-xylopyranose (hydrolysis with overall retention of substrate anomeric configuration) [Eneyskaya 2007]; no substrate: 4-nitrophenyl beta-D-galactopyranoside, 4-nitrophenyl-alpha-D-glucopyranoside, 4-nitrophenyl-beta-D-xylopyranoside [Eneyskaya 2007]

Protein in Aureobasidium melanogenum ATCC 20524: xylI (D4AHT5) (grown on oat spelt xylan) [Ohta 2010]
Substrates and products in Aureobasidium melanogenum ATCC 20524: 4-nitrophenyl alpha-L-arabinofuranoside + H2O -> 4-nitrophenol + alpha-L-arabinofuranose (38.5% of the activity with 4-nitrophenyl beta-D-xylopyranoside) [Ohta 2010]; 4-nitrophenyl beta-D-xylopyranoside + H2O -> 4-nitrophenol + beta-D-xylopyranose [Ohta 2010]; no substrate: 4-nitrophenyl-alpha-D-xylopyranoside, 4-nitrophenyl-beta-D-glucopyranoside, 4-nitrophenyl-alpha-D-glucopyranoside, 4-nitrophenyl-beta-D-galactopyranoside, 4-nitrophenyl-alpha-D-galactopyranoside, 4-nitrophenyl-alpha-L-arabinopyranoside, cellobiose, oat spelt xylan, birch wood xylan, carboxymethyl cellulose, avicel, and soluble starch [Ohta 2010]; xylobiose + H2O -> 2 beta-D-xylopyranose (30.8% of the activity with 4-nitrophenyl beta-D-xylopyranoside) [Ohta 2010]; xylotriose + 2 H2O -> 3 beta-D-xylopyranose (32.8% of the activity with 4-nitrophenyl beta-D-xylopyranoside) [Ohta 2010]

Protein in Ceratocystis fimbriata RM 35 / Ceratocystis fimbriata RM35: studied in [Martins 2018]
Substrates and products in Ceratocystis fimbriata RM 35 / Ceratocystis fimbriata RM35: 4-nitrophenyl beta-D-glucopyranoside + H2O -> 4-nitrophenol + beta-D-glucopyranose (11.1% activity compared to beta-D-xylopyranoside) [Martins 2018]; 4-nitrophenyl beta-D-glucoside + H2O -> 4-nitrophenol + beta-D-glucose (activity is 11.1% compared to activity with 4-nitrophenyl-beta-D-xylopyranoside. The enzyme shows selectivity for beta configuration) [Martins 2018]; 4-nitrophenyl beta-D-xylopyranoside + H2O -> 4-nitrophenol + beta-D-xylopyranose (100% activity) [Martins 2018]; 4-nitrophenyl beta-D-xylopyranoside + H2O -> 4-nitrophenol + beta-D-xylopyranose (the enzyme shows selectivity for beta configuration) [Martins 2018]; no activity with 4-nitrophenyl alpha -L-arabinopyranoside, 4-nitrophenyl beta-D-galactopyranoside, 4-nitrophenyl alpha-D-galactopyranoside, 4-nitrophenyl alpha-D-glucopyranoside, 4-nitrophenyl alpha-D-mannopyranoside, or 4-nitrophenyl beta-D-mannopyranoside [Martins 2018]

Protein in Cellulosimicrobium cellulans 21: studied in [Yuan 2016]
Substrates and products in Cellulosimicrobium cellulans 21: 2-nitrophenyl beta-D-glucoside + H2O -> 2-nitrophenol + D-glucose (6.4% activity compared to 4-nitrophenyl beta-D-xyloside) [Yuan 2016]; 4-nitrophenyl alpha-D-glucoside + H2O -> 4-nitrophenol + D-glucose (1.5% activity compared to 4-nitrophenyl beta-D-xyloside) [Yuan 2016]; 4-nitrophenyl beta-D-galactoside + H2O -> 4-nitrophenol + D-galactose (1.4% activity compared to 4-nitrophenyl beta-D-xyloside) [Yuan 2016]; 4-nitrophenyl beta-D-glucoside + H2O -> 4-nitrophenol + D-glucose (9.6% activity compared to 4-nitrophenyl beta-D-xyloside) [Yuan 2016]; no activity with gentiobiose, cellobiose, and cellotriose [Yuan 2016]

Protein in Aspergillus niger DSM 22593: studied in [Boyce 2018]
Substrates and products in Aspergillus niger DSM 22593: 4-nitrophenyl alpha-L-arabinofuranoside + H2O -> 4-nitrophenol + alpha-L-arabinofuranose (activity is 20% compared to activity with 4-nitrophenyl-beta-D-xylopyranoside) [Boyce 2018]; 4-nitrophenyl beta-D-glucopyranoside + H2O -> 4-nitrophenol + beta-D-glucopyranose (activity is 20% compared to activity with 4-nitrophenyl-beta-D-xylopyranoside) [Boyce 2018]; 4-nitrophenyl beta-D-xylopyranoside + H2O -> 4-nitrophenol + beta-D-xylopyranose [Boyce 2018]; beechwood xylan + H2O -> ? (the purified enzyme acts synergistically with Aspergillus niger endo-1,4-beta-xylanase in the hydrolysis of beechwood xylan) [Boyce 2018]; during hydrolysis of pretreated straw lignocellulose at 70 °C using a commercial lignocellulosic enzyme cocktail, inclusion of the purified enzyme results in a 19fold increase in the amount of xylose produced after 6 h. No activity is detected on 4-nitrophenyl beta-D-cellobioside [Boyce 2018]

Protein in Thermotoga petrophila DSM 13995: studied in [Zhang 2019]
Substrates and products in Thermotoga petrophila DSM 13995: 4-nitrophenyl alpha-L-arabinofuranoside + H2O -> 4-nitrophenol + alpha-L-arabinofuranose [Zhang 2019]; 4-nitrophenyl alpha-L-arabinopyranoside + H2O -> 4-nitrophenol + alpha-L-arabinopyranose [Zhang 2019]; 4-nitrophenyl beta-D-glucopyranoside + H2O -> 4-nitrophenol + beta-D-glucopyranose [Zhang 2019]; 4-nitrophenyl beta-D-xylopyranoside + H2O -> 4-nitrophenol + beta-D-xylopyranose [Zhang 2019]; no activity with 4-nitrophenyl beta-D-galactopyranoside, 4-nitrophenyl alpha-L-rhamnopyranoside, 2-nitrophenyl beta-D-glucopyranoside [Zhang 2019]

Protein in Weissella cibaria: studied in [Le 2019]
Substrates and products in Weissella cibaria: 4-nitrophenyl beta-D-xylopyranoside + H2O -> 4-nitrophenol + beta-D-xylopyranose [Le 2019]
Application in Weissella cibaria: agriculture (the pretreatment of rice straw with ammonia followed by beta-xylosidase hydrolysis by Weisella cibaria FB069 seems to be a promising method for xylooligosaccharide (prebiotic) production from rice straw) [Le 2019]; food industry (the pretreatment of rice straw with ammonia followed by beta-xylosidase hydrolysis by Weisella cibaria FB069 seems to be a promising method for xylooligosaccharide (prebiotic) production from rice straw) [Le 2019]; nutrition (the pretreatment of rice straw with ammonia followed by beta-xylosidase hydrolysis by Weisella cibaria FB069 seems to be a promising method for xylooligosaccharide (prebiotic) production from rice straw) [Le 2019]
Names used in Weissella cibaria: beta-xylosidase [Le 2019]

Protein in Butyrivibrio fibrisolvens: studied in [Sewell 1988]
Substrates and products in Butyrivibrio fibrisolvens: p-nitrophenyl beta-D-xylopyranoside + H2O -> p-nitrophenol + beta-D-xylopyranose (activity depends on carbon source, on which cells are grown) [Sewell 1988]
Localisation in Butyrivibrio fibrisolvens: cell associated [Sewell 1988]
Source tissue in Butyrivibrio fibrisolvens: cell culture (enzyme production induced in xylan or xylose media) [Sewell 1988]
Names used in Butyrivibrio fibrisolvens: xylosidase [Sewell 1988]

Protein in Streptomyces sp. CH7: Q7X508 (gene bxl2) [Pinphanichakarn 2004]
Substrates and products in Streptomyces sp. CH7: 2-nitrophenyl beta-D-xylopyranoside + H2O -> 2-nitrophenol + D-xylose [Pinphanichakarn 2004]; 4-nitrophenyl alpha-L-arabinofuranoside + H2O -> 4-nitrophenol + alpha-L-arabinofuranose (low activity) [Pinphanichakarn 2004]; 4-nitrophenyl beta-D-xylopyranoside + H2O -> 4-nitrophenol + beta-D-xylose (best substrate) [Pinphanichakarn 2004]; xylan + H2O -> beta-D-xylose (from oat spelt or birchwood, low activity) [Pinphanichakarn 2004]

References:
[Patchett 1989] Patchett, M.L.; Neal, T.L.; Schofield, L.R.; Strange, R.C.; Daniel, R.M.; Morgan, H.W. Heat treatment purification of thermostable cellulase and hemicellulase enzymes expressed in E. coli (1989), Enzyme Microb. Technol., 11, 113-115.
[Sewell 1988] Sewell, G.W.; Aldrich, H.C.; Williams, D.; Mannarelli, B.; Wilkie, A.; Hespell, R.B.; Smith, P.H.; Ingram, L.O. Isolation and characterization of xylan-degrading strains of Butyrivibrio fibrisolvens from a napier grass-fed anaerobic digester (1988), Appl. Environ. Microbiol., 54, 1085-1090.
[Rapp 1986] Rapp, P.; Wagner, F. Production and properties of xylan-degrading enzymes from Cellulomonas uda (1986), Appl. Environ. Microbiol., 51, 746-752.
[Notario 1976] Notario, V.; Villa, T.G.; Villanueva, J.R. beta-Xylosidases in the yeast Cryptococcus albidus var. Aerius (1976), Can. J. Microbiol., 22, 312-315.
[Czjzek 2004a] Czjzek, M.; Bravman, T.; Henrissat, B.; Shoham, Y. Crystallization and preliminary x-ray analysis of family 39 beta-D-xylosidase from Geobacillus stearothermophilus T-6 (2004), Acta Crystallogr. Sect. D, D60, 583-585.
[Rogalski 2001] Rogalski, J.; Oleszek, M.; Tokarzewska-Zadora, J. Purification and characterization of two endo-1,4-beta-xylanases and a 3-xylosidase from Phlebia radiata (2001), Acta Microbiol. Pol., 50, 117-128.
[Kiss 2002] Kiss, T.; Erdei, A.; Kiss, L. Investigation of the active site of the extracellular beta-D-xylosidase from Aspergillus carbonarius (2002), Arch. Biochem. Biophys., 399, 188-194.
[Saha 2003] Saha, B.C. Purification and properties of an extracellular beta-xylosidase from a newly isolated Fusarium proliferatum (2003), Bioresour. Technol., 90, 33-38.
[Eneyskaya 2003] Eneyskaya, E.V.; Brumer, H.3rd.; Backinowsky, L.V.; Ivanen, D.R.; Kulminskaya, A.A.; Shabalin, K.A.; Neustroev, K.N. Enzymatic synthesis of beta-xylanase substrates: transglycosylation reactions of the beta-xylosidase from Aspergillus sp (2003), Carbohydr. Res., 338, 313-325.
[Waino 2003] Waino, M.; Ingvorsen, K. Production of beta-xylanase and beta-xylosidase by the extremely halophilic archaeon Halorhabdus utahensis (2003), Extremophiles, 7, 87-93.
[Bravman 2001] Bravman, T.; Mechaly, A.; Shulami, S.; Belakhov, V.; Baasov, T.; Shoham, G.; Shoham, Y. Glutamic acid 160 is the acid-base catalyst of beta-xylosidase from Bacillus stearothermophilus T-6: a family 39 glycoside hydrolase (2001), FEBS Lett., 495, 115-119.
[Li 2000b] Li, Y.K.; Yao, H.J.; Pan, I.H. Mechanistic study of beta-xylosidase from Trichoderma koningii G-39 (2000), J. Biochem., 127, 315-320.
[Rasmussen 2001] Rasmussen, C.V.; Hansen, H.B.; Hansen, A.; Larsen, L.M. pH-, temperature- and time-dependent activities of endogenous endo-beta-D-xylanase, beta-D-xylosidase and alpha-L-arabinofuranosidase in extracts from ungerminated rye (Secale cereale L.) grain (2001), J. Cereal Sci., 34, 49-60.
[Kim 2004] Kim, B.G.; Jung, B.; Jung, J.G.; Hur, H.; Ahn, J. Purification and characterization of beta-xylosidase from Trichoderma sp. SY (2004), J. Microbiol. Biotechnol., 14, 643-645.
[Pinphanichakarn 2004] Pinphanichakarn, P.; Tangsakul, T.; Thongnumwon, T.; Talawanich, Y.; Thamchaipenet, A. Purification and characterization of ?-xylosidase from Streptomyces sp. CH7 and its gene sequence analysis. (2004), World J. Microbiol. Biotechnol., 20, 727-733.
[Morana 2007] Morana, A.; Paris, O.; Maurelli, L.; Rossi, M.; Cannio, R. Gene cloning and expression in Escherichia coli of a bi-functional beta-D-xylosidase/alpha-L-arabinosidase from Sulfolobus solfataricus involved in xylan degradation (2007), Extremophiles, 11, 123-132.
[Jacobson 2007] Jacobson, R.L.; Studentsky, L.; Schlein, Y. Glycolytic and chitinolytic activities of Phlebotomus papatasi (Diptera: Psychodidae) from diverse ecological habitats (2007), Folia Parasitol., 54, 301-309.
[Rohman 2007] Rohman, A.; van Oosterwijk, N.; Kralj, S.; Dijkhuizen, L.; Dijkstra, B.W.; Puspaningsih, N.N. Purification, crystallization and preliminary X-ray analysis of a thermostable glycoside hydrolase family 43 beta-xylosidase from Geobacillus thermoleovorans IT-08 (2007), Acta Crystallogr. Sect. F, 63, 932-935.
[Eneyskaya 2007] Eneyskaya, E.V.; Ivanen, D.R.; Bobrov, K.S.; Isaeva-Ivanova, L.S.; Shabalin, K.A.; Savelev, A.N.; Golubev, A.M.; Kulminskaya, A.A. Biochemical and kinetic analysis of the GH3 family beta-xylosidase from Aspergillus awamori X-100 (2007), Arch. Biochem. Biophys., 457, 225-234.
[Pedersen 2007] Pedersen, M.; Lauritzen, H.K.; Frisvad, J.C.; Meyer, A.S. Identification of thermostable beta-xylosidase activities produced by Aspergillus brasiliensis and Aspergillus niger (2007), Biotechnol. Lett., 29, 743-748.
[Wagschal 2009] Wagschal, K.; Heng, C.; Lee, C.; Robertson, G.; Orts, W.; Wong, D. Purification and characterization of a glycoside hydrolase family 43 beta-xylosidase from Geobacillus thermoleovorans IT-08 (2009), Appl. Biochem. Biotechnol., 155, 304-313.
[Ohta 2010] Ohta, K.; Fujimoto, H.; Fujii, S.; Wakiyama, M. Cell-associated beta-xylosidase from Aureobasidium pullulans ATCC 20524: Purification, properties, and characterization of the encoding gene (2010), J. Biosci. Bioeng., 110, 152-157.
[Zhou 2012a] Zhou, J.; Bao, L.; Chang, L.; Zhou, Y.; Lu, H. Biochemical and kinetic characterization of GH43 beta-D-xylosidase/alpha-L-arabinofuranosidase and GH30 alpha-L-arabinofuranosidase/beta-D-xylosidase from rumen metagenome (2012), J. Ind. Microbiol. Biotechnol., 39, 143-152.
[Morana 2006] Morana, A.; Mangione, A.; Maurelli, L.; Fiume, I.; Paris, O.; Cannio, R.; Rossi, M. Immobilization and characterization of a thermostable beta-xylosidase to generate a reusable biocatalyst (2006), Enzyme Microb. Technol., 39, 1205-1213.
[Ben-David 2007] Ben-David, A.; Bravman, T.; Balazs, Y.S.; Czjzek, M.; Schomburg, D.; Shoham, G.; Shoham, Y. Glycosynthase activity of Geobacillus stearothermophilus GH52 beta-xylosidase: efficient synthesis of xylooligosaccharides from alpha-D-xylopyranosyl fluoride through a conjugated reaction (2007), Chembiochem, 8, 2145-2151.
[Shin 2003] Shin, H.Y.; Lee, J.H.; Lee, J.Y.; Han, Y.O.; Han, M.J.; Kim, D.H. Purification and characterization of ginsenoside Ra-hydrolyzing beta-D-xylosidase from Bifidobacterium breve K-110, a human intestinal anaerobic bacterium (2003), Biol. Pharm. Bull., 26, 1170-1173.
[Hyun 2012] Hyun, Y.J.; Kim, B.; Kim, D.H. Cloning and characterization of ginsenoside Ra1-hydrolyzing beta-D-xylosidase from Bifidobacterium breve K-110 (2012), J. Microbiol. Biotechnol., 22, 535-540.
[Choengpanya 2015a] Choengpanya, K.; Arthornthurasuk, S.; Wattana-amorn, P.; Huang, W.T.; Plengmuankhae, W.; Li, Y.K.; Kongsaeree, P.T. Cloning, expression and characterization of beta-xylosidase from Aspergillus niger ASKU28 (2015), Protein Expr. Purif., 115, 132-140.
[Yang 2018] Yang, Y.; Li, J.; Yu, Q.; Hou, J.; Gao, C.; Li, D.; Liu, Y.; Ran, C.; Zhou, Z. Conformational determinants necessary for secretion of Paecilomyces thermophila beta-1,4-xylosidase that lacks a signal peptide (2018), AMB Express, 8, 11 .
[Martins 2018] Martins, M.; Ventorim, R.; Coura, R.; Maitan-Alfenas, G.; Alfenas, R.; Guimaraes, V. The beta-xylosidase from Ceratocystis fimbriata RM35 improves the saccharification of sugarcane bagasse (2018), Biocatal. Agricult. Biotechnol., 13, 291-298 .
[Yuan 2016] Yuan, Y.; Hu, Y.; Zhang, H.; Leng, J.; Li, F.; Zhao, X.; Gao, J.; Zhou, Y. Characterization of a recombinant multifunctional glycoside hydrolase family 3 beta-xylosidase/alpha-L-arabinofuranosidase/beta-glucosidase from Cellulosimicrobium cellulans sp. 21 (2016), J. Mol. Catal. B, 131, 65-72 .
[Vanfossen 2008] Vanfossen, A.L.; Lewis, D.L.; Nichols, J.D.; Kelly, R.M. Polysaccharide degradation and synthesis by extremely thermophilic anaerobes (2008), Ann. N.Y. Acad. Sci., 1125, 322-337 .
[Boyce 2018] Boyce, A.; Walsh, G. Purification and characterisation of a thermostable beta-xylosidase from Aspergillus niger van Tieghem of potential application in lignocellulosic bioethanol production (2018), Appl. Biochem. Biotechnol., 186, 712-730 .
[Zhang 2019] Zhang, S.; Xie, J.; Zhao, L.; Pei, J.; Su, E.; Xiao, W.; Wang, Z. Cloning, overexpression and characterization of a thermostable beta-xylosidase from Thermotoga petrophila and cooperated transformation of ginsenoside extract to ginsenoside 20(S)-Rg3 with a beta-glucosidase (2019), Bioorg. Chem., 85, 159-167 .
[Le 2019] Le, B.; Yang, S.H. Production of prebiotic xylo-oligosaccharide from aqueous ammonia-pretreated rice straw by beta-xylosidase of Weissella cibaria (2019), J. Appl. Microbiol., 126, 1861-1868 .
[Rohman 2018] Rohman, A.; van Oosterwijk, N.; Puspaningsih, N.N.T.; Dijkstra, B.W. Structural basis of product inhibition by arabinose and xylose of the thermostable GH43 beta-1,4-xylosidase from Geobacillus thermoleovorans IT-08 (2018), PLoS ONE, 13, e0196358 .
[Choengpanya 2015b] Choengpanya, K.; Arthornthurasuk, S.; Wattana-amorn, P.; Huang, W.T.; Plengmuankhae, W.; Li, Y.K.; Kongsaeree, P.T. Cloning, expression and characterization of beta-xylosidase from Aspergillus niger ASKU28 (2015), Protein Expr. Purif., 115, 132-140 .